# microRNA 593
KEGG ortholog K17157
Symbol: MIR593

Functional classification:
- KEGG Orthology (KO) > Brite Hierarchies > Protein families: signaling and cellular processes > Exosome
- KEGG Orthology (KO) > Brite Hierarchies > RNA family > Non-coding RNAs
- Exosome > Exosomal RNA > Exosomal RNA of ovarian cancer cells
- Non-coding RNAs > Small non-coding RNA > Micro RNA

Genes in model organisms:
- Homo sapiens (human): MIR593

References:
- Ito T et al. Polo-like kinase 1 regulates cell proliferation and is targeted by miR-593* in esophageal cancer. Int J Cancer 129:2134-46 (2011) doi:10.1002/ijc.25874
